Working model depicting some of the multiple signaling pathways that have been reported to modulate cell-cycle activation and/or proliferation in rodent Beta-cells
Human β-Cell Proliferation and Intracellular Signaling. Rohit N. Kulkarni, et al. Diabetes. 2012 Sep;61(9):2205-2213. PMC3425429, F1

A working model depicting some of the multiple signaling pathways that have been reported to modulate cell-cycle activation and/or proliferation in rodent β-cells. Note that although this model is reasonably robust, it is nonetheless preliminary and will require amendment and addition over time. The growth factors (insulin, IGF-I, HGF) and the incretin hormone GLP-1 are linked to the IRS/PI3K pathway, which in turn signals via PDK-1 to modulate Akt and FoxO1. Nutrients have also been reported to modulate PI3K, block AMP-activated protein kinase, and modulate mTORC1. PI3K activation following HGF binding to its tyrosine kinase receptor, c-Met, results in the production of phosphatidylinositol trisphosphate that directly binds to the pleckstrin homology domain of PDK-1. PDK-1 then attaches to the hydrophobic motif of PKCζ, phosphorylates Thr410, and exposes the kinase domain to autophosphorylation of Thr560, a phosphorylation required for full catalytic activity. PKCζ activation leads to inactivation of GSK3β and increased phosphorylation and activation of mTORC1. Activation of mTORC1 is required for PKCζ-mediated induction of rodent β-cell proliferation. Lactogen signaling is activated by the prolactin receptor and acts via Jak2/Stat5 and/or Jak2/Bcl6/menin and/or tryptophan hydroxylases, which generate serotonin. Serotonin is assumed to act via the HTR2b receptor to modulate intracellular calcium and PKC or PI3K members. The FoxO proteins, downstream targets of Akt, are reported to regulate the cell cycle, although it is unclear how this directly impacts β-cell cycle control. Transcriptional repression of cyclin D is required for FoxO-mediated inhibition of cell-cycle progression and transformation, and FoxO proteins have been reported to upregulate the transcription of p27Kip1. The phosphorylation of FoxO1 by Akt is reported to prevent the transcription factor Foxa2 from driving the expression of Pdx1, which mediates the proliferation/differentiation of β-cells in response to FoxO1 (). Akt can also downregulate p21Cip1 activity indirectly through MDM2/p53. Insulin and IGF-I can also promote proliferation independently of the PI3K pathway by acting through proteins that act by extracellular signal–related kinase-dependent and -independent (Raf1) pathways. (A high-quality color representation of this figure is available in the online issue.)

Text mining of the figure suggests these Homo sapiens genes: HGF, PTEN, PRLR, IRS1, PDK1, TPH2, TPH1, RHEB, FOXO1
